Type: chemical
Organism: Homo sapiens

Targets:
- [this chemical] up-regulates the activity of OPRM1 by chemical activation. PMID 9686407

Regulator: codeine
Identifier: CHEBI:16714